Alkaloid biosynthesis in Coffea canephora (Robusta coffee)

Class: Alkaloid biosynthesis

Member: 3,7-dimethylxanthine N-methyltransferase, gene DXMT, UniProt A4GE70, EC 2.1.1.160
  theobromine + S-adenosyl-L-methionine => caffeine + S-adenosyl-L-homocysteine + H(+) [RHEA:20944] PMID:17434991
  1,7-dimethylxanthine + S-adenosyl-L-methionine => caffeine + S-adenosyl-L-homocysteine + H(+) [RHEA:10280] PMID:17434991
  7-methylxanthine + S-adenosyl-L-methionine => theobromine + S-adenosyl-L-homocysteine + H(+) [RHEA:24604] PMID:17434991
  Cofactors: Mg(2+)
  Evidence for the pathway: experimental (PMID:17401201, PMID:17434991)
Member: Probable caffeine synthase MTL, gene MTL, UniProt A0A096VHZ1, EC 2.1.1.-
  Cofactors: Mg(2+)
  Function: May be involved in the biosynthesis of caffeine.
  Evidence for the pathway: by similarity
Member: Probable caffeine synthase MTL1, gene MTL1, UniProt A0A096VHZ6, EC 2.1.1.-
  Cofactors: Mg(2+)
  Function: May be involved in the biosynthesis of caffeine.
  Evidence for the pathway: by similarity
Member: Probable caffeine synthase MTL2, gene MTL2, UniProt A0A096VHX1, EC 2.1.1.-
  Cofactors: Mg(2+)
  Function: May be involved in the biosynthesis of caffeine.
  Evidence for the pathway: by similarity
Member: 7-methylxanthine methyltransferase 1, gene MXMT1, UniProt Q4U5S1, EC 2.1.1.159
  7-methylxanthine + S-adenosyl-L-methionine => theobromine + S-adenosyl-L-homocysteine + H(+) [RHEA:24604]
  Cofactors: Mg(2+)
  Location: Cytoplasm
  Function: Involved in the biosynthesis of caffeine (By similarity). Catalyzes the conversion of 7-methylxanthine (7mX) to theobromine and of paraxanthine to caffeine (By similarity).
  Evidence for the pathway: by similarity
Member: Monomethylxanthine methyltransferase 2, gene MXMT2, UniProt Q8RVM0, EC 2.1.1.159
  7-methylxanthine + S-adenosyl-L-methionine => theobromine + S-adenosyl-L-homocysteine + H(+) [RHEA:24604]
  Cofactors: Mg(2+)
  Evidence for the pathway: by similarity
Member: 7-methylxanthosine synthase 1, gene XMT1, UniProt A4GE69, EC 2.1.1.158
  xanthosine + S-adenosyl-L-methionine => 7-methylxanthosine + S-adenosyl-L-homocysteine [RHEA:15025] PMID:17434991
  Cofactors: Mg(2+)
  Evidence for the pathway: experimental (PMID:17434991)
